A KEGG ortholog group

[Pathways]
* Biofilm formation - Escherichia coli (map02026)
* Biofilm formation - Vibrio cholerae (map05111)

[Functional classification]
* KEGG Orthology (KO) > Brite Hierarchies > Protein families: genetic information processing > Messenger RNA biogenesis
* KEGG Orthology (KO) > Brite Hierarchies > RNA family > Non-coding RNAs
* Messenger RNA biogenesis > Prokaryotic type > Bacterial mRNA degradation factors > Other RNA degradation factors > Bacterial Small RNA Regulators
* Non-coding RNAs > Other prokaryotic RNA > Small regulatory RNA

This ortholog is small regulatory RNA CsrB.
KEGG ortholog K18515
Symbol: csrB

[Genes in model organisms]
* Escherichia coli K-12 MG1655: csrB

[References]
* Suzuki K et al. Identification of a novel regulatory protein (CsrD) that targets the global regulatory RNAs CsrB and CsrC for degradation by RNase E. Genes Dev 20:2605-17 (2006) doi:10.1101/gad.1461606
